SynGO synapse annotation of Sumo3
Organism: Mus musculus
Type: Gene Ontology causal activity model
Rationale: "All SUMO proteins are expressed in an immature pro-form, in which they carry a C-terminal stretch of variable length (2-11 amino acids) after an invariant Gly-Gly motif that marks the C terminus of the mature protein. Removal of this C-terminal extension by SUMO-specific proteases is a prerequisite for the conjugation of SUMO to targets. The mature forms of SUMO2 and SUMO3 are 97% identical, but share only 50% sequence identity with SUMO1. SUMO1 and SUMO2/3 serve distinct functions, as they are conjugated to different target proteins in vivo." PMID:18000527 Thus antibodies tend to recognise both proteins and often SUMO2/3 is used to ambiguously refer to these proteins. Figure 1, 3, 4, S3, S4: SIM super-resolution microscopy of hippocampal neurons showed various antibodies that all recognised SUMO2/3 were partially colocalized with synaptophysin (SYP) and PSD95 (DLG4). It is likely that both SUMO2 and SUMO3 are omnipresent and this study detected both (and not only either) of these proteins with the "pan" antibodies. Further evidence for presence of both proteins at the synapse; - SUMO2 was shown to conjugate to postsynaptic gephyrin/GPHN (PMID:27819299) - SUMO2 knockout impaired the maintenance of hippocampal LTP (PMID:32910521) - SUMO2 was shown to localize to PSD fractions (PMID:14532281) - SUMO3 was shown to conjugate presynaptic protein mGluR7/GRM7 (PMID:26631532) - SUMO1&3 were shown to conjugate to α-Synuclein (PMID:25607946) - SUMO1&2&3 were shown to conjugate to CASK (PMID:18606847) - SUMO1&2&3 were all detected in mass-spec of cortical synaptosomes with a unique peptide (PMID:32439598) Authors reiterate that most SUMO2/3 is non-synaptic; "We imaged endogenous SUMO2/3 using a custom-made antibody against the protein (Matsuzaki et al., 2015) along with two neuronal markers, NeuN and Map2. Similarly to what has been found in other types of cells (Gareau and Lima, 2010), SUMO2/3 localizes mainly in the nucleus (Supplementary Figure S1A).". Experimental description: M&M: "Primary Cultures - Hippocampal neurons were prepared from two-day-old CD1 mice as described (Restelli et al., 2010)." antibody: SUMO2/3 (4 μg/mL Abcam, #196278. Immunogen: recombinant full length protein corresponding to Human Sumo 2 amino acids 2-95) SUMO2/3 (4 μg/mL Cell Signaling, #18H8. Immunogen: synthetic peptide from the amino terminus of human SUMO2/3 with epitope centered at aminoacid 7) PSD95 (4 μg/mL NeuroMab clone K28/43) synaptophysin (4 μg/mL Sigma, #S5768) Ubc9 (2 μg/mL Abcam, ab21193) Ubc9 (4 μg/mL Abcam, ab33044) SUMO Antibody Production: "Custom SUMO 1 and SUMO2 antibody were made as previously described (Matsuzaki et al., 2015). Briefly, a peptide corresponding to SUMO1 N-terminal residues C-terminus residues 73-97 (IADNHTPKELGMEEEDVIEVYQEQT) and a peptide corresponding to SUMO2 N-terminal residues 3-24 (EEKPKEGVKTENDHINLKVAGQ) were chemically synthesized and used for polyclonal antibody generation in rabbits. The antigen used to raise the SUMO2 polyclonal antibody differs from SUMO3 by only 2 amino acids and likely recognizes SUMO3 as well."

Annotated activities:
1. activity of Sumo3 [cell-based assay, immunodetection assay, super-resolution microscopy: PMID 31749687]
   occurs in: postsynaptic cytosol (part of glutamatergic synapse (part of hippocampal formation)) [PMID 31749687]

Gene products: Sumo3